GALNT16 (Homo sapiens): relations recorded in Comparative Toxicogenomics Database
Pathway Commons computed the links between genes from records about chemicals. Many just mean that two genes share a chemical or a treatment in the cited papers.

GALNT16 has its expression controlled by INS [PMID 28628672]; NOG [PMID 27188386]; TGFB1 [PMID 30165855].
GALNT16 is affected by 17beta-estradiol [PMID 30165855]; 2,2',5,5'-tetrachlorobiphenyl [PMID 36804509]; 3-isobutyl-1-methyl-7H-xanthine [PMID 28628672]; CGP 52608 [PMID 28238834]; N(alpha)-methyl-L-tryptophan [PMID 31054353]; O-methyleugenol [PMID 32234424]; Resveratrol [PMID 23557933]; S-(1,2-dichlorovinyl)-L-cysteine [PMID 35811015]; acrylamide [PMID 32763439]; adefovir pivoxil [PMID 25596134]; aflatoxin B1 [PMID 21641981, 27153756, 32234424]; aldehyde [PMID 25014914]; benzo[a]pyrene [PMID 21839799, 26238291, 27901495, 32234424, 34015484]; bis(2-ethylhexyl) phthalate [PMID 31163220]; bisphenol A [PMID 27685785]; bisphenol F [PMID 28628672]; butanal [PMID 26079696]; chloroacetaldehyde [PMID 25596134]; cisplatin [PMID 25596134]; cyclosporin A [PMID 25596134]; dexamethasone [PMID 28628672]; dioxygen [PMID 25596134]; dorsomorphin [PMID 27188386]; doxorubicin [PMID 29803840]; indometacin [PMID 28628672].
GALNT16 is affected by lipopolysaccharide [PMID 35811015]; malathion [PMID 37047231]; methylmercury chloride [PMID 23179753]; nickel atom [PMID 24768652]; pentanal [PMID 26079696]; permethrin [PMID 37047231]; phenylmercury acetate [PMID 26272509, 27188386]; propanal [PMID 26079696]; sodium arsenite [PMID 29301061]; sunitinib [PMID 31533062]; temozolomide [PMID 31758290]; testosterone [PMID 33359661]; trichostatin A [PMID 24935251, 26272509, 27188386]; valproic acid [PMID 19101580, 23179753, 25979313, 29154799]; zoledronic acid [PMID 24714768, 25596134].
GALNT16 is in a complex with RORA.